Curated chemical-gene interactions, Comparative Toxicogenomics Database
Organism: Rattus norvegicus

The compound results in decreased activity of protein:
- Htr2a (PMID 19783864)

Interactions in context:
- the compound inhibits the reaction [Rotenone results in decreased expression of NEFL mRNA] (PMID 31969611)

Effects on cell and tissue processes:
- the compound inhibits the reaction [Rotenone results in increased positive regulation of neuron death], in Retinal Ganglion Cells (PMID 31969611)
- the compound inhibits the reaction [Rotenone results in decreased retina homeostasis], in Retina (PMID 31969611)
- the compound inhibits the reaction [Potassium results in increased vasoconstriction], in Brain, Basilar Artery (PMID 19783864)
- the compound inhibits the reaction [Serotonin results in increased vasoconstriction], in Brain, Basilar Artery (PMID 19783864)

Compound: lomerizine (MeSH C052424)
